Changes/Inhibition, Cellular Homeostasis and Apoptosis leads to N/A, Hepatotoxicity, Hepatopathy, including a constellation of observable effects
Key event relationship 995, AOP-Wiki
Upstream event: Changes/Inhibition, Cellular Homeostasis and Apoptosis
Downstream event: N/A, Hepatotoxicity, Hepatopathy, including a constellation of observable effects

Part of:
- Sustained AhR Activation leading to Rodent Liver Tumours (AOP 41)